NDUFAF1 (NADH dehydrogenase (ubiquinone) 1 alpha subcomplex, assembly factor 1)
Signalling relations curated in SPIKE. Organism: Homo sapiens.

Interacts with: MAGEA11 (IP) [PMID 16189514]; ATIC (Y2H) [PMID 17145710, 17353931]